dTDP-β-L-olivose biosynthesis

Source: MetaCyc pathway diagram

Processes:
1. α-D-glucopyranose 1-phosphate + dTTP + H+ <=> diphosphate + dTDP-α-D-glucose
   catalysed by: RfbA; RmlA; glucose-1-phosphate thymidylyltransferase; RfbA (needs or is activated by Mg2+) (inhibited by UDP-D-glucose, dTDP-α-D-glucose, dTDP-β-L-rhamnose, diphosphate); MtmD; Gtt; GerD; OleS; RffH; NovV; JadQ; MegL; DnmL
2. dTDP-α-D-glucose => H2O + dTDP-4-dehydro-6-deoxy-α-D-glucopyranose
   catalysed by: Gdh (needs or is activated by NAD+) (inhibited by dTDP, dTTP); RmlB; JadT; OleE; RfbB (needs or is activated by NAD+) (inhibited by R'C(R)SH, TDP-6-deoxy-D-glucose); GerE; dTDP-glucose 4,6-dehydratase; DnmM; RffG; MegM; Gdh (needs or is activated by NAD+); dTDP-glucose-4,6-dehydratase; MtmE; NovT; RavE; DesIV
3. dTDP-4-dehydro-6-deoxy-α-D-glucopyranose => dTDP-2,6-dideoxy-D-glycero-hex-2-enos-4-ulose + H2O + H+
   catalysed by: SpnO; JadO; OleV; EvaA; MegT; SACE_0717; MtmV
4. dTDP-2,6-dideoxy-D-glycero-hex-2-enos-4-ulose + H+ => dTDP-3,4-didehydro-2,6-dideoxy-α-D-glucose
5. NADPH + dTDP-3,4-didehydro-2,6-dideoxy-α-D-glucose + H+ => dTDP-4-dehydro-2,6-dideoxy-α-D-threo-hexopyranose + NADP+
   catalysed by: JadP; OleW; SpnN
6. dTDP-4-dehydro-2,6-dideoxy-α-D-threo-hexopyranose => dTDP-4-dehydro-2,6-dideoxy-β-L-galactose
   catalysed by: OleL
7. dTDP-4-dehydro-2,6-dideoxy-β-L-galactose + H+ + NADPH => NADP+ + dTDP-L-olivose
   catalysed by: OleU

Identifier: PWY-6974
